Relations of Homo sapiens SP3P in Comparative Toxicogenomics Database, through Pathway Commons

SP3P is affected by methyl methanesulfonate [PMID 23649840].